SLC2A10: pathway-derived functional interactions
Reactome functional interaction network. Organism: Homo sapiens.

- SLC2A10 is acted on by [expression control] CTCF.